FUT7: innate immunity interactions
Curated in InnateDB. Organism: Homo sapiens.

CREBBP interacts with FUT7 (physical association; FUT7 dna). chromatin immunoprecipitation assay, T cell, T-lymphocyte cell line, PMID 17075044
EP300 interacts with FUT7 (physical association; FUT7 dna). chromatin immunoprecipitation assay, T cell, T-lymphocyte cell line, PMID 17075044
GATA3 interacts with FUT7 (physical association; FUT7 dna). chromatin immunoprecipitation assay, T cell, T-lymphocyte cell line, PMID 17075044
HDAC3 interacts with FUT7 (physical association; FUT7 dna). chromatin immunoprecipitation assay, T cell, T-lymphocyte cell line, PMID 17075044
HDAC5 interacts with FUT7 (physical association; FUT7 dna). chromatin immunoprecipitation assay, T cell, T-lymphocyte cell line, PMID 17075044
POLR2A interacts with FUT7 (physical association; FUT7 dna). chromatin immunoprecipitation assay, T cell, T-lymphocyte cell line, PMID 17075044
SP1 interacts with FUT7 (physical association; FUT7 dna). chromatin immunoprecipitation assay, T cell, T-lymphocyte cell line, PMID 17075044
TBX21 interacts with FUT7 (physical association; FUT7 dna). chromatin immunoprecipitation assay, T cell, T-lymphocyte cell line, PMID 17075044
TLR10 physically interacts with FUT7 (physical interaction). two hybrid, PMID 16482509